Follicular dendritic cell secreted protein (FDC-SP) regulates germinal center and antibody responses (mouse)
Organism: Mus musculus
Type: Gene Ontology causal activity model
Gene products: Fdcsp, Il4

Activities in causal order:
1. activity of Fdcsp [mutant phenotype: PMID 17548624]
   is causally upstream of, positive effect (+) step 2 (isotype switching to IgD isotypes) [mutant phenotype: PMID 17548624] (annotation is for peptide product called FDC-SP (follicular dendritic cell secreted)
2. isotype switching to IgD isotypes
   occurs in: spleen [PMID 17548624]
3. activity of Fdcsp [genetic interaction: PMID 17548624]
   part of: positive regulation of B cell chemotaxis [PMID 17548624]
4. activity of Il4 [genetic interaction: PMID 17548624]
   part of: positive regulation of B cell chemotaxis [PMID 17548624]
5. activity of Fdcsp [mutant phenotype: PMID 17548624]
   is causally upstream of or within, negative effect (-) isotype switching to IgE isotypes [mutant phenotype: PMID 17548624]
6. activity of Fdcsp [mutant phenotype: PMID 17548624]
   is causally upstream of or within, negative effect (-) isotype switching to IgG isotypes [mutant phenotype: PMID 17548624] (In FDC-SP transgenic mice, production of IgG2a & IgG3 is impaired, while production of IgG1 is normal.)